Molecular Glues: Capable Protein-Binding Small Molecules That Can Change Protein–Protein Interactions and Interactomes for the Potential Treatment of Human Cancer and Neurodegenerative Diseases
Molecular Glues: Capable Protein-Binding Small Molecules That Can Change Protein–Protein Interactions and Interactomes for the Potential Treatment of Human Cancer and Neurodegenerative Diseases. Fengzhi Li, et al. Int J Mol Sci. 2022 Jun;23(11):6206. PMC9181451, F4

(A) The chemical structure of roscovitine/Seliciclib, CR8, HQ461, and NCT02 as MG compounds; (B) the substrate receptor-independent E3 ligase protein complex model for ubiquitination of the neosubstrate cyclin K. The MG compound CR8 shown in (A) was found through a substrate receptor-independent manner (neither CRBN nor DCAF15 being involved) to glue CDK12–cyclin K directly on DDB1–CUL4 E3 ligase complex to polyubiquitinate cyclin K. Then, the polyubiquitinated cyclin K would be degraded through the ubiquitination proteasome pathway. HQ461 and NCT02 may use a mechanism similar to CR8.

Automatic matches of the figure's words to Homo sapiens gene names (unchecked): CDK12, DDB1, RBX1
Automatic matches of the figure's words to Mus musculus gene names (unchecked): Cdk12, Ddb1, Rbx1
